Relations of Homo sapiens PLA2G4F in HumanCyc, through Pathway Commons
The pairs below are inferred automatically from reactions and complexes. Any citations are for those, not for the pair itself.

PLA2G4F catalyses a step that follows the step catalysed by CEPT1 [PMID 1904318, 2925608, 2925633, 8083230, 9417066, 9705332 and 18 more]; CHPT1; LPCAT1 [PMID 1904318, 2925608, 8083230, 9417066, 9705332, 10085124 and 19 more]; LPCAT2 [PMID 1904318, 2925608, 8083230, 9417066, 9705332, 10085124 and 18 more]; LPCAT3 [PMID 1904318, 2925608, 2925633, 8083230, 9417066, 9705332 and 23 more]; LPCAT4 [PMID 1904318, 2925608, 2925633, 8083230, 9417066, 9705332 and 24 more].
PLA2G4F catalyses a step that precedes the step catalysed by CLC; LGALS13; LPCAT1 [PMID 1904318, 2925608, 8083230, 9417066, 9705332, 10085124 and 19 more]; LPCAT2 [PMID 1904318, 2925608, 8083230, 9417066, 9705332, 10085124 and 18 more]; LPCAT3 [PMID 1904318, 2925608, 2925633, 8083230, 9417066, 9705332 and 23 more]; LPCAT4 [PMID 1904318, 2925608, 2925633, 8083230, 9417066, 9705332 and 24 more]; LYPLA1; LYPLA2; PLA2G15; PNPLA6.